# RING1-Polycomb repressive complex

Organism: Homo sapiens
Source: CORUM
Cell line: SW480 cells
Purification: anti bait coimmunoprecipitation
Reference: PMID 9199346

Subunits (4):
- RING1 (ring finger protein 1): E3 ubiquitin-protein ligase RING1
- BMI1 (BMI1 proto-oncogene, polycomb ring finger): Polycomb complex protein BMI-1
- CBX4 (chromobox 4): E3 SUMO-protein ligase CBX4
- PHC1 (polyhomeotic homolog 1): Polyhomeotic-like protein 1

Synonyms: hPc2-RING1-BMI1-HPH1 complex
Functions: nucleus; negative regulation of DNA-templated transcription
